beta-D-Glucuronic acid (cpd05264) in ModelSEED biochemistry

formula C6H9O7, charge -1, mass 193.0; SMILES O=C([O-])[C@H]1O[C@@H](O)[C@H](O)[C@@H](O)[C@@H]1O; InChIKey AEMOLEFTQBMNLQ-QIUUJYRFSA-M

Synonyms: beta-D-Glucopyranuronic acid; beta-D-glucopyranuronate; beta-D-glucopyranuronic acid; beta-D-glucuronate

KEGG C08350; MetaCyc CPD-12521; ChEBI 85313

Formed in:
- O2 + L-Inositol => H2O + H+ + beta-D-Glucuronic acid (rxn15151, EC 1.13.99.1)
- H2O + Glucuronide <=> Alcohol + beta-D-Glucuronic acid (rxn15210, EC 3.2.1.31)
- H2O + alpha-D-Glucuronoside <=> Alcohol + beta-D-Glucuronic acid (rxn15211, EC 3.2.1.139)
- NADP + Gulonate <=> NADPH + H+ + beta-D-Glucuronic acid (rxn15212, EC 1.1.1.19)
- H2O + Glucurone => H+ + beta-D-Glucuronic acid (rxn15214, EC 3.1.1.19)
- H2O + D-Glucurono-6,2-lactone => H+ + beta-D-Glucuronic acid (rxn15215, EC 3.1.1.19)
- H2O + 3-D-Glucuronosyl-N2,6-disulfo-beta-D-glucosamine <=> N2,6-Disulfo-D-glucosamine + beta-D-Glucuronic acid (rxn15475, EC 3.2.1.56)
- 2 H2O + Bilirubin-bisglucuronoside + 3 AH2 <=> D-Urobilinogen + 2 beta-D-Glucuronic acid + 3 A (rxn15504, EC 1.-.-.-)
- H2O + UDPglucuronate => UDP + H+ + beta-D-Glucuronic acid (rxn15770, EC 2.4.1.17, 3.2.1.-)
- H2O + Baicalin <=> beta-D-Glucuronic acid + Baicalein (rxn16375, EC 3.2.1.167)
- H2O [inside] + ATP [inside] + beta-D-Glucuronic acid [outside] => ADP [inside] + Phosphate [inside] + H+ [inside] + beta-D-Glucuronic acid [inside] (rxn18396, EC 3.6.3.17)
- H2O + Luteolin 7-O-glucuronide => H+ + Luteolin + beta-D-Glucuronic acid (rxn44071)
- H2O + Luteolin 7-O-beta-D-diglucuronide <=> Luteolin 7-O-glucuronide + beta-D-Glucuronic acid (rxn46905)
Consumed in:
- ATP + beta-D-Glucuronic acid <=> ADP + H+ + 1-Phospho-alpha-D-glucuronate (rxn15209, EC 2.7.1.43)
- beta-D-Glucuronic acid <=> D-Fructuronate (rxn15213, EC 5.3.1.12)
- beta-D-Glucuronic acid + Luteolin 7-O-beta-D-diglucuronide => H2O + Luteolin 7-O-[beta-D-glucuronosyl-(1->2)-beta-D-glucuronide]-4'-O-beta-D- glucuronide (rxn15725, EC 3.2.1.31)
- beta-D-Glucuronic acid + SN-38 => H2O + SN-38G (rxn15727, EC 3.2.1.31)
- H2O + NAD + beta-D-Glucuronic acid <=> NADH + 2 H+ + Glucarate (rxn16285, EC 1.1.1.-, 1.1.1.203)
- NAD + beta-D-Glucuronic acid <=> NADH + H+ + 1,5-glucarolactone (rxn43934, EC 1.1.1.203)